Pcgf2: innate immunity interactions
Curated in InnateDB. Organism: Mus musculus.

Pcgf2 (Mel-18) physically associates with the Gata3 promoter (physical association). chromatin immunoprecipitation assay, T-helper 2 cell, PMID 21624129
Pcgf2 (Mel-18) physically associates with the Hoxa7 promoter (physical association; Hoxa7 DNA). chromatin immunoprecipitation assay, T-helper 2 cell, PMID 21624129
Pcgf2 (Mel-18) physically associates with the Ifng promoter (physical association; Ifng DNA). chromatin immunoprecipitation assay, T-helper 1 cell, PMID 21624129
Pcgf2 (Mel-18) physically associates with the Ifng promoter (physical association; Ifng DNA). chromatin immunoprecipitation assay, T-helper 2 cell, PMID 21624129
Pcgf2 (Mel-18) physically associates with the Il4 promoter (physical association; Il4 DNA). chromatin immunoprecipitation assay, T-helper 1 cell, PMID 21624129
Pcgf2 (Mel-18) physically associates with the Il4 promoter (physical association; Il4 DNA). chromatin immunoprecipitation assay, T-helper 2 cell, PMID 21624129
Pcgf2 (Mel-18) physically associates with the Tbx21 promoter (physical association). chromatin immunoprecipitation assay, T-helper 2 cell, PMID 21624129
Pcgf2 physically associates with Gata3 promoter (physical association). chromatin immunoprecipitation assay, T-helper 2 cell, spleen, PMID 21624129
Pcgf2 physically associates with Hoxa7 promoter (physical association; Hoxa7 DNA). chromatin immunoprecipitation assay, T-helper 2 cell, spleen, PMID 21624129
Pcgf2 physically associates with Ifng promoter (physical association; Ifng DNA). chromatin immunoprecipitation assay, T-helper 1 cell, spleen, PMID 21624129
Pcgf2 physically associates with Il4 promoter (physical association; Il4 DNA). chromatin immunoprecipitation assay, T-helper 2 cell, spleen, PMID 21624129
Pcgf2 physically associates with Phc2 (physical association). anti bait coimmunoprecipitation, embryo, PMID 16024804